Automatic matches of the figure's words to Homo sapiens gene names (unchecked): ATM, ATR, MTOR, CGAS, STAT1, STAT3, GATA4, TRAF3IP2, IL1A, SIRT1

Caption: Pathways regulating cellular senescence and the SASP. The SASP is the most relevant phenotypic program in senescent cells. NF-κB is a central positive regulator of the SASP. On one hand, ROS and DAN damage can active cGAS/STING signal pathway and GATA4 signal pathway, thereby positively facilitating NF-κB and the SASP. On the other hand, SIRT1 serve as a negative regulator of the SASP. SIRT1 not only inhibit NF-κB but also suppress a series of transcription factors, such as STAT3, p53, forkhead transcription factor (FOXO). TNF-α can induce the SASP through activating JAK/STAT signal pathway. Autophagy inhibit the SASP, mTOR signal pathway represses autophagy. Oppositely, AMPK inhibit the SASP via promoting autophagy and activating SIRT1. Otherwise, NRF2 can repress the SASP by decreasing ROS.
Paper: Cellular Senescence Affects Cardiac Regeneration and Repair in Ischemic Heart Disease. Chi Yan, et al. Aging Dis. 2021 Apr;12(2):552-569. PMC7990367, F3
Pathway figure: Pathways regulating cellular senescence and the SASP
